Calcium Carbonate
Mus musculus, Comparative Toxicogenomics Database, MeSH D002119

Calcium Carbonate results in decreased expression of protein:
- Spp1 (PMID 17977878)
